Data on one enzyme class from the literature (BRENDA) (part 9 of 9)

Ho, X.L.; Liu, J.J.; Loke, W.M. Plant sterol-enriched soy milk consumption modulates 5-lipoxygenase, 12-lipoxygenase, and myeloperoxidase activities in healthy adults - a randomized-controlled trial (2016), Free Radic. Res., 50, 1396-1407 .
Organisms: Homo sapiens
Natural substrates and products: arachidonate + O2 -> (5S,6S,7E,9E,11Z,14Z)-5,6-epoxyicosa-7,9,11,14-tetraenoate + H2O
Function: physiological function (the 5-LO-derived leukotriene A4, LTA4, can be converted by the action of platelet 12-lipoxygenase (12-LO) to lipoxin A4 (LXA4), which exerts potent anti-inflammatory activities and vascular bed-dependent vasodilatory actions. Dietary plant sterols, beta-sitosterol, campesterol, and stigmasterol, in the combination used, can alleviate lipid peroxidation and inflammatory events in vivo. These effects are possibly exerted via the modulation of myeloperoxidase, 5-lipoxygenase, and 12-lipoxygenase activities)
Source tissue: neutrophil; vascular system

Schieferdecker, S.; Koenig, S.; Koeberle, A.; Dahse, H.-M.; Werz, O.; Nett, M. Myxochelins target human 5-lipoxygenase (2015), J. Nat. Prod., 78, 335-338 .
Organisms: Homo sapiens
Inhibitors (-): human 5-lipoxygenase (5-LO) is a molecular target of the myxochelins that have antiproliferative effects on K-562 and HeLa cancer cells; myxochelin A (isolated from extracts of the predatory myxobacterium Pyxidicoccus fallax HKI 727, IC50 values for inhibition of proliferative cells K-562 and HeLa are 0.3052 mM and 0.0039 mM, respectively); myxochelin C (isolated from extracts of the predatory myxobacterium Pyxidicoccus fallax HKI 727, IC50 values for inhibition of proliferative cells K-562 and HeLa are 0.424 mM and 0.0535 mM, respectively); myxochelin D (isolated from extracts of the predatory myxobacterium Pyxidicoccus fallax HKI 727, IC50 values for inhibition of proliferative cells K-562 and HeLa are above 0.5 mM)
Source tissue: HeLa cell; K-562 cell

Meirer, K.; Glatzel, D.; Kretschmer, S.; Wittmann, S.K.; Hartmann, M.; Bloecher, R.; Angioni, C.; Geisslinger, G.; Steinhilber, D.; Hofmann, B.; Fuerst, R.; Proschak, E. Design, synthesis and cellular characterization of a dual inhibitor of 5-lipoxygenase and soluble epoxide hydrolase (2016), Molecules, 22, 45.
Organisms: Homo sapiens
Natural substrates and products: arachidonate + O2 -> (5S,6S,7E,9E,11Z,14Z)-5,6-epoxyicosa-7,9,11,14-tetraenoate + H2O
Inhibitors (-): 1-(3-[5-(hydroxyureido)methyl-2-methoxyphenoxy]propyl)-3-[4-(trifluoromethoxy)phenyl]urea (KM55, a multitarget ligand and dual 5-lipoxygenase (5-LO)/soluble epoxide hydrolase (sEH) inhibitor. KM55 potently inhibits both enzymes in vitro and attenuates the formation of leukotrienes in human whole blood. It significantly inhibits the LPS-induced adhesion of leukocytes to endothelial cells by blocking leukocyte activation. Compound synthesis and evaluation, overview. KM55 inhibits the formation of leukotriene B4 and 5-hydroxyeicosatrienoic acid, while the formation of 12-hydroperoxyicosatetraenoate and 15-hydroperoxyicosatetraenoate are unaffected. KM55 blocks leukocyte-endothelial cell interaction by impairing leukocyte activation, whereas endothelial cells are not affected); zileuton
IC50: 0.0013 mM for 1-(3-[5-(hydroxyureido)methyl-2-methoxyphenoxy]propyl)-3-[4-(trifluoromethoxy)phenyl]urea (pH 7.4, 37°C)
Source tissue: endothelial cell; endothelial cell (primary); leukocyte; THP-1 cell
pH optimum: 7.4 (assay at)
Temperature optimum: 37 °C (assay at)

Chagas-Paula, D.A.; Oliveira, T.B.; Faleiro, D.P.V.; Oliveira, R.B.; Da Costa, F.B. Outstanding anti-inflammatory potential of selected Asteraceae species through the potent dual inhibition of cyclooxygenase-1 and 5-lipoxygenase (2015), Planta Med., 81, 1296-1307 .
Organisms: Homo sapiens
Inhibitors (-): outstanding anti-inflammatory potential of selected Asteraceae species through the potent dual inhibition of cyclooxygenase-1 and 5-lipoxygenase, evaluation of 57 Asteraceae extracts (EtOH:H2O - 7:3 v/v) for in vitro enzyme inhibition activity, e.g. from known anti-inflammatory herbs such as Solidago microglossa, Tithonia diversifolia, Vernonia polyanthes and Viguiera robusta, or food plants or previously uninvestigated species, such a Minasia scapigera, Piptolepis monticola, Prestelia eriopus, Sphagneticola trilobata, Vernonia herbacea, Vernonia platensis, Vernonia rubriramea, and Viguiera trichophylla, chemical profiles, detailed overview

Allain, E.P.; Boudreau, L.H.; Flamand, N.; Surette, M.E. The Intracellular localisation and phosphorylation profile of the human 5-lipoxygenase DELTA13 isoform differs from that of its full length counterpart (2015), PLoS ONE, 10, e0132607 .
Organisms: Homo sapiens
Natural substrates and products: arachidonate + O2 -> (5S,6S,7E,9E,11Z,14Z)-5,6-epoxyicosa-7,9,11,14-tetraenoate + H2O
Substrates and products: arachidonate + O2 -> (5S,6S,7E,9E,11Z,14Z)-5,6-epoxyicosa-7,9,11,14-tetraenoate + H2O
Activators (+): FLAP required for activity
Function: malfunction catalytically inactive mutant 5-LODELTA13, lacking exon 13, inhibits 5-LO product biosynthesis when co-expressed with active wild-type 5-LO1. Mutant 5-LODELTA13 inhibits leukotriene but not 5-hydroxyeicosatetraenoic acid (5-HETE) biosynthesis. This inhibition is independent of 5-LODELTA13-FLAP interactions since it occurs in cells expressing FLAP or not. Mutant 5-LODELTA13 is hyperphosphorylated on S523 and S273 compared to wild-type 5-LO1
Localisation: nucleoplasm wild-type enzyme 5-LO1 is primarily in the nucleoplasm, role for residue W102 in nuclear targeting of enzyme 5-LO1
Post-translational modification: phosphoprotein intracellular localisation and phosphorylation profile of the human 5-lipoxygenase DELTA13 isoform differs from that of full-length wild-type enzyme. Mutant 5-LODELTA13 is hyperphosphorylated on S523 and S273 compared to wild-type 5-LO1
Variants: identification of the mutant catalytically inactive DELTA13 isoform (5-LODELTA13) whose transcript lacks exon 13, intracellular localisation and phosphorylation profile of the human 5-lipoxygenase DELTA13 isoform differs from that of its full-length wild-type counterpart. Mutant 5-LODELTA13 inhibits 5-LO product biosynthesis when co-expressed with active wild-type 5-LO1. Mutant 5-LODELTA13 is hyperphosphorylated on S523 and S273 compared to wild-type 5-LO1. Mutant 5-LODELTA13 is cytosolic and concentrated in endoplasmic reticulum-rich perinuclear regions where its effect on LT biosynthesis may occur. Known regulatory factors are retained in the protein sequence of 5-LODELTA13., overview; W102A the mutant shows a diffuse cellular expression, while wild-type 5-LO1 is primarily located in the nucleoplasm

Haefner, A.K.; Beilstein, K.; Graab, P.; Ball, A.K.; Saul, M.J.; Hofmann, B.; Steinhilber, D. Identification and characterization of a new protein isoform of human 5-lipoxygenase (2016), PLoS ONE, 11, e0166591 .
Organisms: Homo sapiens
Natural substrates and products: arachidonate + O2 -> (5S,6S,7E,9E,11Z,14Z)-5,6-epoxyicosa-7,9,11,14-tetraenoate + H2O
Metals and ions: Ca2+ (whilst the catalytic domain of wild-type 5-LO is destabilized by calcium, addition of calcium has no influence on the catalytic domain of 5-LODELTA4); Fe2+ (a non-heme iron that is required for catalytic activity)
Activators (+): ATP; the enzyme mutant 5-LODELTA4 stimulates wild-type 5-LO activity and product formation at low protein concentrations
Function: malfunction (a protein isoform of human 5-LO that lacks exon 4, termed 5-LODELTA4, lacks canonical enzymatic activity as it misses the non-heme iron but it still retains ATP-binding affinity. The enzyme mutant 5-LODELTA4 stimulates wild-type 5-LO activity and product formation at low protein concentrations); physiological function (leukotrienes are inflammatory mediators that play a pivotal role in many diseases like asthma bronchiale, atherosclerosis and in various types of cancer. The key enzyme for generation of leukotrienes is the 5-lipoxygenase, 5-LO, that catalyzes the initial steps in the conversion of arachidonate to the instable epoxide leukotriene A4 (LTA4) via the intermediate 5(S)-hydroperoxy-6,8,11,14-(E,Z,Z,Z)-eicosatetraenoic acid (5-HpETE). LTA4 can then be metabolized by the LTA4 hydrolase to the potent chemoattractant and leukocyte activator LTB4 or conjugated with glutathione to the cysteinyl leukotriene LTC4 by LTC4 synthase)
Source tissue: B-lymphocyte; BL-41 cell; Burkitt lymphoma cell; dendritic cell; leukocyte; macrophage; mast cell; monocyte; 5-LO is mainly expressed in polymorphonuclear leukocytes, monocytes/macrophages, dendritic cells, mast cells and B cells; RAJI cell; T-lymphocyte
Variants: identification of a protein isoform of human 5-LO that lacks exon 4, termed 5-LODELTA4, identified in cells of lymphoid origin, namely the Burkitt lymphoma cell lines Raji and BL41 as well as primary B and T cells, semiquantitative PCR enzyme expression analysis. Deletion of exon 4 does not shift the reading frame and therefore the mRNA is not subjected to non-mediated mRNA decay. Enzyme mutant 5-LODELTA4 isoform is a stable protein in eukaryotic cells. The isoform itself lacks canonical enzymatic activity as it misses the non-heme iron but it still retains ATP-binding affinity. Whilst the catalytic domain of wild-type 5-LO is destabilized by calcium, addition of calcium has no influence on the catalytic domain of 5-LODELTA4. The enzyme mutant 5-LODELTA4 stimulates wild-type 5-LO activity and product formation at low protein concentrations
Subunits: x * 77900, SDS-PAGE
pH optimum: 7.4 (assay at)
Temperature optimum: 37 °C (assay at)
Cloning: gene ALOX5, located on chromosome 10q11.21, it spans a region of 71.9 kbp and consists of 13 introns named A-M and 14 exons, semiquantitative PCR enzyme expression analysis. Recombinant expression of enzyme mutant 5-LODELTA4 in HEK-293T cells from expression plasmid, recombinant expression of soluble 5-LODELTA4 mutant and of wild-type enzyme 5-LO in Escherichia coli strain BL21(DE3)
Purification: recombinant soluble 5-LODELTA4 mutant and wild-type enzyme 5-LO from Escherichia coli strain BL21(DE3) by ATP affinity chromatography and anion exchange chromatography

Nandha, B.; Ramareddy, S.A.; Kuntal, H. Synthesis of substituted fluorobenzimidazoles as inhibitors of 5-lipoxygenase and soluble epoxide hydrolase for anti-inflammatory activity (2018), Arch. Pharm., 351, e1800030 .
Organisms: Glycine max
Inhibitors (-): 2-[[5-fluoro-6-(4-fluorophenoxy)-1H-benzimidazol-2-yl]sulfanyl]-2-methylpropanoic acid (additionally inhibts soluble epoxide hydrolase. Compound shows potent anti-inflammatory activity and significant inhibition of edema at a dose of 100 mg/kg); 4-([[5-fluoro-6-(1H-1,2,4-triazol-1-yl)-1H-benzimidazol-2-yl]sulfanyl]methyl)benzoic acid (additionally inhibts soluble epoxide hydrolase. Compound shows potent anti-inflammatory activity and significant inhibition of edema at a dose of 100 mg/kg); 4-([[5-fluoro-6-(4-fluorophenoxy)-1H-benzimidazol-2-yl]sulfanyl]methyl)benzoic acid (additionally inhibts soluble epoxide hydrolase. Compound shows potent anti-inflammatory activity and significant inhibition of edema at a dose of 100 mg/kg); 4-([[6-(4-chlorophenoxy)-5-fluoro-1H-benzimidazol-2-yl]sulfanyl]methyl)benzoic acid (additionally inhibts soluble epoxide hydrolase. Compound shows potent anti-inflammatory activity and significant inhibition of edema at a dose of 100 mg/kg); 4-[([5-fluoro-6-[4-(1H-imidazol-1-yl)phenoxy]-1H-benzimidazol-2-yl]sulfanyl)methyl]benzoic acid (additionally inhibts soluble epoxide hydrolase. Compound shows potent anti-inflammatory activity and significant inhibition of edema at a dose of 100 mg/kg); nordihydroguaiaretic acid
IC50: 0.0009 mM for 4-([[5-fluoro-6-(4-fluorophenoxy)-1H-benzimidazol-2-yl]sulfanyl]methyl)benzoic acid (pH 7.0, 25°C); 0.003 mM for 4-([[6-(4-chlorophenoxy)-5-fluoro-1H-benzimidazol-2-yl]sulfanyl]methyl)benzoic acid (pH 7.0, 25°C); 0.005 mM for 2-[[5-fluoro-6-(4-fluorophenoxy)-1H-benzimidazol-2-yl]sulfanyl]-2-methylpropanoic acid (pH 7.0, 25°C); 0.0125 mM for nordihydroguaiaretic acid (pH 7.0, 25°C); 0.03 mM for 4-[([5-fluoro-6-[4-(1H-imidazol-1-yl)phenoxy]-1H-benzimidazol-2-yl]sulfanyl)methyl]benzoic acid (pH 7.0, 25°C); 0.035 mM for 4-([[5-fluoro-6-(1H-1,2,4-triazol-1-yl)-1H-benzimidazol-2-yl]sulfanyl]methyl)benzoic acid (pH 7.0, 25°C)

Maucher, I.V.; Ruehl, M.; Kretschmer, S.B.; Hofmann, B.; Kuehn, B.; Fettel, J.; Vogel, A.; Fluegel, K.T.; Manolikakes, G.; Hellmuth, N.; Haefner, A.K.; Golghalyani, V.; Ball, A.K.; Piesche, M.; Matrone, C.; Geisslinger, G.; Parnham, M.J.; Karas, M.; Steinhilber, D.; Roos, J.; Maier, T.J. Michael acceptor containing drugs are a novel class of 5-lipoxygenase inhibitor targeting the surface cysteines C416 and C418 (2017), Biochem. Pharmacol., 125, 55-74 .
Organisms: Homo sapiens
Inhibitors (-): 10-nitro-oleic acid (inhibition of the 5-LO product formation of intact human polymorphonuclear leukocytes, IC50 value 0.0015 mM); AA-861 (compound reacts with catalytically relevant cysteine residues 416 and 418, inhibition of the 5-LO product formation of intact human polymorphonuclear leukocytes, IC50 value 0.0082 mM); baicalein (inhibition of the 5-LO product formation of intact human polymorphonuclear leukocytes, IC50 value 0.0014 mM); BWA4C (inhibition of the 5-LO product formation of intact human polymorphonuclear leukocytes, IC50 value 0.00015 mM); chalcone (inhibition of the 5-LO product formation of intact human polymorphonuclear leukocytes, IC50 value 0.006 mM); curcumin (inhibition of the 5-LO product formation of intact human polymorphonuclear leukocytes, IC50 value 0.0016 mM); embelin (compound reacts with catalytically relevant cysteine residues 416 and 418, inhibition of the 5-LO product formation of intact human polymorphonuclear leukocytes, IC50 value 0.0035 mM); luteolin (inhibition of the 5-LO product formation of intact human polymorphonuclear leukocytes, IC50 value 0.0006 mM); naturally occurring or synthetic anti-inflammatory compounds carrying a Michael acceptor, such as thymoquinone, the paracetamol metabolite NAPQI, the 5-Lox inhibitor AA-861, and bardoxolone methyl (i.e. RTA 402 or CDDO-methyl ester) are direct covalent 5-Lox enzyme inhibitors that target the catalytically relevant cysteines 416 and 418; NAPQI (compound reacts with catalytically relevant cysteine residues 416 and 418); Plumbagin (inhibition of the 5-LO product formation of intact human polymorphonuclear leukocytes, IC50 value 0.007 mM); primin (compound reacts with catalytically relevant cysteine residues 416 and 418, inhibition of the 5-LO product formation of intact human polymorphonuclear leukocytes, IC50 value 0.0028 mM); shikonin (inhibition of the 5-LO product formation of intact human polymorphonuclear leukocytes, IC50 value 0.0015 mM); shogaol (inhibition of the 5-LO product formation of intact human polymorphonuclear leukocytes, IC50 value 0.005 mM); thymoquinone (compound reacts with catalytically relevant cysteine residues 416 and 418, inhibition of the 5-LO product formation of intact human polymorphonuclear leukocytes, IC50 value 0.0015 mM); U73122 (inhibition of the 5-LO product formation of intact human polymorphonuclear leukocytes, IC50 value 0.0069 mM)
IC50: 0.00006 mM for luteolin (pH 7.4, 37°C); 0.00017 mM for U73122 (pH 7.4, 37°C); 0.0002 mM for BWA4C (pH 7.4, 37°C); 0.00023 mM for embelin (pH 7.4, 37°C); 0.00029 mM for baicalein (pH 7.4, 37°C); 0.0005 mM for shikonin (pH 7.4, 37°C); 0.0006 mM for shogaol (pH 7.4, 37°C); 0.0006 mM for 10-nitro-oleic acid (pH 7.4, 37°C); 0.0006 mM for primin (pH 7.4, 37°C); 0.0007 mM for chalcone (pH 7.4, 37°C); 0.0014 mM for curcumin (pH 7.4, 37°C); 0.00143 mM for Plumbagin (pH 7.4, 37°C); 0.003 mM for NAPQI (pH 7.4, 37°C); 0.0038 mM for AA-861 (pH 7.4, 37°C)
Source tissue: leukocyte (polymorphonuclear leukocyte)

Green, A.R.; Freedman, C.; Tena, J.; Tourdot, B.E.; Liu, B.; Holinstat, M.; Holman, T.R. 5 S,15 S-Dihydroperoxyeicosatetraenoic Acid (5,15-diHpETE) as a lipoxin intermediate Reactivity and kinetics with human leukocyte 5-lipoxygenase, platelet 12-lipoxygenase, and reticulocyte 15-lipoxygenase-1 (2018), Biochemistry, 57, 6726-6734 .
Organisms: Homo sapiens
Substrates and products: 15S-hydroperoxyeicosatetraenoic acid + O2 -> lipoxin A4; no substrate: 5S,15S-dihydroperoxyeicosatetraenoic acid
Source tissue: leukocyte

Perry, S.C.; Horn, T.; Tourdot, B.E.; Yamaguchi, A.; Kalyanaraman, C.; Conrad, W.S.; Akinkugbe, O.; Holinstat, M.; Jacobson, M.P.; Holman, T.R. Role of human 15-lipoxygenase-2 in the biosynthesis of the lipoxin intermediate, 5S,15S-diHpETE, implicated with the altered positional specificity of human 15-lipoxygenase-1 (2020), Biochemistry, 59, 4118-4130 .
Organisms: Homo sapiens
Substrates and products: arachidonate + O2 -> (5Z,8Z,11Z,13E)-(5S)-5-hydroperoxyicosa-5,8,11,13-tetraenoate
KM: 0.0033 mM for arachidonate (pH 8.0, temperature not specified in the publication)
kcat: 1.2 s-1 for arachidonate (pH 8.0, temperature not specified in the publication)
kcat/KM: 350 mM-1 s-1 for arachidonate (pH 8.0, temperature not specified in the publication)

El-Nagar, M.K.S.; Abdu-Allah, H.H.M.; Salem, O.I.A.; Kafafy, A.N.; Farghaly, H.S.M. Novel N-substituted 5-aminosalicylamides as dual inhibitors of cyclooxygenase and 5-lipoxygenase enzymes Synthesis, biological evaluation and docking study (2018), Bioorg. Chem., 78, 80-93 .
Organisms: Solanum tuberosum
Inhibitors (-): 5-amino-2-hydroxy-N-(propan-2-yl)benzamide (5-aminosalicylic acid derivative, additionally inhibits cyclooxygenases Cox-1 and Cox-2); 5-amino-N-cyclohexyl-2-hydroxybenzamide (5-aminosalicylic acid derivative, additionally inhibits cyclooxygenases Cox-1 and Cox-2); 5-amino-N-hexyl-2-hydroxybenzamide (5-aminosalicylic acid derivative, additionally inhibits cyclooxygenases Cox-1 and Cox-2); 5-[[(2,5-dihydroxyphenyl)methyl]amino]-2-hydroxy-N-(4-methylphenyl)benzamide (5-aminosalicylic acid derivative, additionally inhibits cyclooxygenases Cox-1 and Cox-2); N-butyl-5-[[(2,5-dihydroxyphenyl)methyl]amino]-2-hydroxybenzamide (5-aminosalicylic acid derivative, additionally inhibits cyclooxygenases Cox-1 and Cox-2); N-cyclohexyl-5-[(E)-[(2,5-dihydroxyphenyl)methylidene]amino]-2-hydroxybenzamide (5-aminosalicylic acid derivative, additionally inhibits cyclooxygenases Cox-1 and Cox-2); N-cyclohexyl-5-[[(2,5-dihydroxyphenyl)methyl]amino]-2-hydroxybenzamide (5-aminosalicylic acid derivative, additionally inhibits cyclooxygenases Cox-1 and Cox-2. Compound shows 114% anti-inflammatory activity relative to reference drug indomethacin at 4 h interval); N-hexyl-5-[[(2,5-dihydroxyphenyl)methyl]amino]-2-hydroxybenzamide (5-aminosalicylic acid derivative, additionally inhibits cyclooxygenases Cox-1 and Cox-2); zileuton
IC50: 0.00341 mM for 5-amino-2-hydroxy-N-(propan-2-yl)benzamide (pH 7.4, temperature not specified in the publication); 0.00765 mM for 5-amino-N-cyclohexyl-2-hydroxybenzamide (pH 7.4, temperature not specified in the publication); 0.00796 mM for 5-[[(2,5-dihydroxyphenyl)methyl]amino]-2-hydroxy-N-(4-methylphenyl)benzamide (pH 7.4, temperature not specified in the publication); 0.00841 mM for 5-amino-N-hexyl-2-hydroxybenzamide (pH 7.4, temperature not specified in the publication); 0.0105 mM for N-butyl-5-[[(2,5-dihydroxyphenyl)methyl]amino]-2-hydroxybenzamide (pH 7.4, temperature not specified in the publication); 0.0113 mM for N-cyclohexyl-5-[(E)-[(2,5-dihydroxyphenyl)methylidene]amino]-2-hydroxybenzamide (pH 7.4, temperature not specified in the publication); 0.0119 mM for N-hexyl-5-[[(2,5-dihydroxyphenyl)methyl]amino]-2-hydroxybenzamide (pH 7.4, temperature not specified in the publication); 0.0123 mM for N-cyclohexyl-5-[[(2,5-dihydroxyphenyl)methyl]amino]-2-hydroxybenzamide (pH 7.4, temperature not specified in the publication); 0.0156 mM for zileuton (pH 7.4, temperature not specified in the publication)

Phillips, O.A.; Bosso, M.A.; Ezeamuzie, C.I. Synthesis and structure-activity relationships of novel 5-(hydroxamic acid)methyl oxazolidinone derivatives as 5-lipoxygenase inhibitors (2020), J. Enzyme Inhib. Med. Chem., 35, 1471-1482 .
Organisms: Homo sapiens
Inhibitors (-): (R)-N-((3-(3-fluoro-4-morpholinophenyl)-2-oxooxazolidin-5-yl) methyl)-N-hydroxyheptanamide; (R)-N-((3-(3-fluoro-4-morpholinophenyl)-2-oxooxazolidin-5-yl) methyl)-N-hydroxyoctanamide; (R)-N-((3-(3-fluoro-4-morpholinophenyl)-2-oxooxazolidin-5-yl)methyl)-N-hydroxypentanamide; synthesis of 5-(hydroxamic acid)methyl oxazolidinone derivatives as inhibitors. Increasing alkyl chain length on the hydroxamic acid moiety enhances activity and morpholinyl-containing derivatives are more active than N-acetyl-piperizinyl derivatives. The inhibitory effect of the compounds paralleles their effects in cell-based assays; N-([(5R)-3-[3-fluoro-4-(morpholin-4-yl)phenyl]-2-oxo-1,3-oxazolidin-5-yl]methyl)-N-hydroxy-2-methylpropanamide; N-([(5R)-3-[3-fluoro-4-(morpholin-4-yl)phenyl]-2-oxo-1,3-oxazolidin-5-yl]methyl)-N-hydroxycyclopropanecarboxamide; zileuton
IC50: 0.0008 mM for zileuton (pH 7.5, 25°C); 0.0016 mM for (R)-N-((3-(3-fluoro-4-morpholinophenyl)-2-oxooxazolidin-5-yl) methyl)-N-hydroxyoctanamide (pH 7.5, 25°C); 0.0019 mM for (R)-N-((3-(3-fluoro-4-morpholinophenyl)-2-oxooxazolidin-5-yl) methyl)-N-hydroxyheptanamide (pH 7.5, 25°C); 0.0033 mM for (R)-N-((3-(3-fluoro-4-morpholinophenyl)-2-oxooxazolidin-5-yl)methyl)-N-hydroxypentanamide (pH 7.5, 25°C); 0.0035 mM for N-([(5R)-3-[3-fluoro-4-(morpholin-4-yl)phenyl]-2-oxo-1,3-oxazolidin-5-yl]methyl)-N-hydroxycyclopropanecarboxamide (pH 7.5, 25°C); 0.0039 mM for N-([(5R)-3-[3-fluoro-4-(morpholin-4-yl)phenyl]-2-oxo-1,3-oxazolidin-5-yl]methyl)-N-hydroxy-2-methylpropanamide (pH 7.5, 25°C)

Hiesinger, K.; Kramer, J.S.; Beyer, S.; Eckes, T.; Brunst, S.; Flauaus, C.; Wittmann, S.K.; Weizel, L.; Kaiser, A.; Kretschmer, S.B.M.; George, S.; Angioni, C.; Heering, J.; Geisslinger, G.; Schubert-Zsilavecz, M.; Schmidtko, A.; Pogoryelov, D.; Pfeilschifter, J.; Hofmann, B.; Steinhilber, D.; Sch, S.c.h.w. Design, synthesis, and structure-activity relationship studies of dual inhibitors of soluble epoxide hydrolase and 5-lipoxygenase (2020), J. Med. Chem., 63, 11498-11521 .
Organisms: Homo sapiens
Inhibitors (-): (R)-N-(2-(diphenylamino)ethyl)-3-(3-(1-hydroxyureido)but-1-yn-1-yl)benzamide (dual 5-LOX/soluble epoxide hydrolase inhibitor); (R)-N-(3,3-bis(4-fluorophenyl)propyl)-3-(3-(1-hydroxyureido)but-1-yn-1-yl)benzamide (dual 5-LOX/soluble epoxide hydrolase inhibitor); 3-(3-(1-hydroxyureido)but-1-yn-1-yl)-N-(2-(trifluoromethyl)-benzyl)benzamide (dual 5-LOX/soluble epoxide hydrolase inhibitor); 3-(3-(1-hydroxyureido)but-1-yn-1-yl)-N-(3-phenyl-3-(4-(trifluoromethoxy)phenyl)propyl)benzamide (dual 5-LOX/soluble epoxide hydrolase inhibitor); 3-(3-(1-hydroxyureido)but-1-yn-1-yl)-N-(4-methoxy-2-(trifluoromethyl)benzyl)-benzamide (dual 5-LOX/soluble epoxide hydrolase inhibitor); 3-(3-(1-hydroxyureido)hex-1-yn-1-yl)-N-(2-(trifluoromethyl)-benzyl)benzamide (dual 5-LOX/soluble epoxide hydrolase inhibitor); 4-(3-(1-hydroxyureido)but-1-yn-1-yl)-N-(2-(trifluoromethyl)-benzyl)benzamide (dual 5-LOX/soluble epoxide hydrolase inhibitor, displays cellular activity in human polymorphonuclear leukocytes, oral bioavailability, and target engagement in vivo and demonstrates anti-inflammatory and anti-fibrotic efficiency in a kidney injury model caused by unilateral ureteral obstruction in mice); N-(3-(4-chlorophenyl)-3-phenylpropyl)-3-(3-(1-hydroxyureido)-but-1-yn-1-yl)benzamide (dual 5-LOX/soluble epoxide hydrolase inhibitor)
IC50: 0.00011 mM for (R)-N-(2-(diphenylamino)ethyl)-3-(3-(1-hydroxyureido)but-1-yn-1-yl)benzamide (pH 7.4, 37°C); 0.00011 mM for (R)-N-(3,3-bis(4-fluorophenyl)propyl)-3-(3-(1-hydroxyureido)but-1-yn-1-yl)benzamide (pH 7.4, 37°C); 0.00011 mM for 3-(3-(1-hydroxyureido)but-1-yn-1-yl)-N-(3-phenyl-3-(4-(trifluoromethoxy)phenyl)propyl)benzamide (pH 7.4, 37°C); 0.00012 mM for N-(3-(4-chlorophenyl)-3-phenylpropyl)-3-(3-(1-hydroxyureido)-but-1-yn-1-yl)benzamide (pH 7.4, 37°C); 0.0003 mM for 3-(3-(1-hydroxyureido)hex-1-yn-1-yl)-N-(2-(trifluoromethyl)-benzyl)benzamide (pH 7.4, 37°C); 0.0007 mM for 3-(3-(1-hydroxyureido)but-1-yn-1-yl)-N-(2-(trifluoromethyl)-benzyl)benzamide (pH 7.4, 37°C); 0.001 mM for 4-(3-(1-hydroxyureido)but-1-yn-1-yl)-N-(2-(trifluoromethyl)-benzyl)benzamide (pH 7.4, 37°C); 0.0017 mM for 3-(3-(1-hydroxyureido)but-1-yn-1-yl)-N-(4-methoxy-2-(trifluoromethyl)benzyl)-benzamide (pH 7.4, 37°C)

Park, N.Y.; Im, S.; Jiang, Q. Different forms of vitamin E and metabolite 13-carboxychromanols inhibit cyclooxygenase-1 and its catalyzed thromboxane in platelets, and tocotrienols and 13-carboxychromanols are competitive inhibitors of 5-lipoxygenase (2022), J. Nutr. Biochem., 100, 108884 .
Organisms: Homo sapiens
Inhibitors (-): delta-tocopherol-13'-carboxychromanol (competitive, compound decreases leukotriene B4 from stimulated neutrophil-like cells without affecting translocation of 5-Lox from cytosol to the nucleus. Compound additionally inhibits cyclooxygenases Cox-1 and Cox-2); delta-tocotrienol (competitive, compound decreases leukotriene B4 from stimulated neutrophil-like cells without affecting translocation of 5-Lox from cytosol to the nucleus. Compound additionally inhibits cyclooxygenases Cox-1 and Cox-2); delta-tocotrienol-13'-carboxychromanol (competitive, compound decreases leukotriene B4 from stimulated neutrophil-like cells without affecting translocation of 5-Lox from cytosol to the nucleus. Compound additionally inhibits cyclooxygenases Cox-1 and Cox-2)
Ki: 0.0008 mM for delta-tocotrienol-13'-carboxychromanol (pH not specified in the publication, temperature not specified in the publication); 0.0016 mM for delta-tocopherol-13'-carboxychromanol (pH not specified in the publication, temperature not specified in the publication); 0.0022 mM for delta-tocotrienol (pH not specified in the publication, temperature not specified in the publication)

Gilbert, N.C.; Gerstmeier, J.; Schexnaydre, E.E.; Boerner, F.; Garscha, U.; Neau, D.B.; Werz, O.; Newcomer, M.E. Structural and mechanistic insights into 5-lipoxygenase inhibition by natural products (2020), Nat. Chem. Biol., 16, 783-790 .
Organisms: Homo sapiens
Inhibitors (-): 3-acetyl-11-keto-beta-boswellic acid (allosteric inhibitor from frankincense, wedges between the membrane-binding and catalytic domains of 5-LOX, some 30 A from the catalytic iron. Binding promotes a shift in the regiospecificity, i.e. a significant increase in the formation of 12-hydroxyeicosatetraenoic acid with the most prominent effect at 10 microM); nordihydroguaiaretic acid (redox-type inhibitor, is lodged in the 5-LOX active site, fully exposed by disordering of the helix that caps it in the apo-enzyme)
Crystal structure: in complex with inhibitor nordihydroguaiaretic acid, at 2.71 A resolution. The presence of the inhibitor is incompatible with the closed structure of the enzyme. Structure in complex with inhibitor 3-acetyl-11-keto-beta-boswellic acid at 3.0 A resolution. 3-Acetyl-11-keto-beta-boswellic acid lies lengthwise in a deep groove between the amino-terminal and catalytic domains

Munoz-Osses, M.; Quiroz, J.; Vasquez-Martixadnez, Y.; Flores, E.; Navarrete, E.; Godoy, F.; Torrent, C.; Cortez-San Martin, M.; Gomez, A.; Mascayano, C. Evaluation of cyrhetrenyl and ferrocenyl precursors as 5-lipoxygenase inhibitors - biological and computational studies (2021), New J. Chem., 45, 13360-13368 .
Organisms: Homo sapiens
Inhibitors (-): cyrhetrenyl carboxylic acid (the compound is a good ROS generator); ferrocenyl carboxylic acid (mixed type inhibitor. The compound shows better antioxidant activity than the antioxidant Trolox)
Ki: 0.001 mM for ferrocenyl carboxylic acid (pH 7.5, 23°C)
IC50: 0.0025 mM for ferrocenyl carboxylic acid (pH 7.5, 23°C); 0.05 mM for cyrhetrenyl carboxylic acid (above 0.050 mM, pH 7.5, 23°C)
Crystal structure: molecular docking of inhibitor ferrocenyl carboxylic acid. The carboxylate group of the ferrocenyl complex may be oriented towards the catalytic site of the enzyme or may be located at the cavity entrance of the active site

Mbarik, M.; Poirier, S.; Doiron, J.; Selka, A.; Barnett, D.; Cormier, M.; Touaibia, M.; Surette, M. Phenolic acid phenethylesters and their corresponding ketones Inhibition of 5-lipoxygenase and stability in human blood and HepaRG cells (2019), Pharmacol. Res. Perspect., 7, e00524 .
Organisms: Homo sapiens
Inhibitors (-): (1E)-1-(2,5-dihydroxyphenyl)-5-phenylpent-1-en-3-one (inhibits leukotriene biosynthesis in isolated human neutrophils and in whole blood); (1E)-1-(3,4-dihydroxyphenyl)-6-phenylhex-1-en-3-one (inhibits leukotriene biosynthesis in isolated human neutrophils and in whole blood); (1E)-1-(4-hydroxy-3,5-dimethoxyphenyl)-5-phenylpent-1-en-3-one (inhibits leukotriene biosynthesis in isolated human neutrophils and in whole blood, retains 50% of inhibitory activity after up to one hour of incubation); 2-phenylethyl (2E)-3-(2,5-dihydroxyphenyl)prop-2-enoate (inhibits leukotriene biosynthesis in isolated human neutrophils and in whole blood); 2-phenylethyl (2E)-3-(4-hydroxy-3,5-dimethoxyphenyl)prop-2-enoate (inhibits leukotriene biosynthesis in isolated human neutrophils and in whole blood); caffeic acid phenethyl ester (inhibits leukotriene biosynthesis in isolated human neutrophils and in whole blood); zileuton
IC50: 0.00029 mM for 2-phenylethyl (2E)-3-(4-hydroxy-3,5-dimethoxyphenyl)prop-2-enoate (inhibition of 5-Lox product biosynthesis in polymorphonuclear leukocyte, 37°C, pH not specified in the publication); 0.00032 mM for 2-phenylethyl (2E)-3-(2,5-dihydroxyphenyl)prop-2-enoate (inhibition of 5-Lox product biosynthesis in polymorphonuclear leukocyte, 37°C, pH not specified in the publication); 0.00041 mM for (1E)-1-(4-hydroxy-3,5-dimethoxyphenyl)-5-phenylpent-1-en-3-one (inhibition of 5-Lox product biosynthesis in polymorphonuclear leukocyte, 37°C, pH not specified in the publication); 0.00051 mM for (1E)-1-(2,5-dihydroxyphenyl)-5-phenylpent-1-en-3-one (inhibition of 5-Lox product biosynthesis in polymorphonuclear leukocyte, 37°C, pH not specified in the publication); 0.00052 mM for (1E)-1-(3,4-dihydroxyphenyl)-6-phenylhex-1-en-3-one (inhibition of 5-Lox product biosynthesis in polymorphonuclear leukocyte, 37°C, pH not specified in the publication); 0.00097 mM for caffeic acid phenethyl ester (inhibition of 5-Lox product biosynthesis in polymorphonuclear leukocyte, 37°C, pH not specified in the publication); 0.0023 mM for zileuton (inhibition of 5-Lox product biosynthesis in polymorphonuclear leukocyte, 37°C, pH not specified in the publication)
Source tissue: blood; Hepa-RG cell; neutrophil

Enzyme: EC 1.13.11.34: arachidonate 5-lipoxygenase.
Ho 2016, Protein: ALOX5 (P09917)
Ho 2016, Names used: 5-lipoxygenase; 5-LO
Schieferdecker 2015, Protein: ALOX5 (P09917)
Schieferdecker 2015, Names used: 5-lipoxygenase; 5-LO
Meirer 2016, Protein: ALOX5 (P09917)
Meirer 2016, Names used: 5-lipoxygenase; 5-LO
Chagas-Paula 2015, Protein: ALOX5 (P09917)
Chagas-Paula 2015, Names used: 5-lipoxygenase; 5-LOX
Allain 2015, Protein: ALOX5 (P09917)
Allain 2015, Names used: 5-lipoxygenase; 5-LO; 5-LO1; ALOX5
Haefner 2016, Protein: ALOX5 (P09917)
Haefner 2016, Names used: 5-lipoxygenase; 5-LO; ALOX5
Nandha 2018, Names used: 5-LOX
Maucher 2017, Protein: ALOX5 (P09917)
Green 2018, Protein: ALOX5 (P09917)
Green 2018, Names used: 5-LOX; ALOX5
Perry 2020, Protein: ALOX5 (P09917)
El-Nagar 2018, Names used: LOX-5
Phillips 2020, Protein: ALOX5 (P09917)
Hiesinger 2020, Protein: ALOX5 (P09917)
Park 2022, Protein: ALOX5 (P09917)
Park 2022, Names used: 5-LOX; ALOX5
Gilbert 2020, Protein: ALOX5 (P09917)
Munoz-Osses 2021, Protein: ALOX5 (P09917)
Mbarik 2019, Protein: ALOX5 (P09917)